Equation: 2 glyphosate + O2 = 2 aminomethylphosphonate + 2 glyoxylate + 2 H(+)
Participants:
- 2 x glyphosate [glyphosate(1−)]: CHEBI:133673; formula C3H7NO5P, charge -1; SMILES O=C([O-])C[NH2+]CP(=O)([O-])O
- O2 [dioxygen]: CHEBI:15379; formula O2, charge 0; SMILES O=O
- 2 x aminomethylphosphonate [(aminomethyl)phosphonate(1−)]: CHEBI:133674; formula CH5NO3P, charge -1; SMILES [NH3+]CP(=O)([O-])[O-]
- 2 x glyoxylate: CHEBI:36655; formula C2HO3, charge -1; SMILES O=CC(=O)[O-]
- 2 x H(+) [hydron]: CHEBI:15378; formula H, charge 1; SMILES [H+]
Reaction SMILES (left to right): O=C([O-])C[NH2+]CP(=O)([O-])O.O=C([O-])C[NH2+]CP(=O)([O-])O.O=O>>[NH3+]CP(=O)([O-])[O-].[NH3+]CP(=O)([O-])[O-].[H]C(=O)C(=O)[O-].[H]C(=O)C(=O)[O-].[H+].[H+]
Status: approved, chemically balanced.

Literature: PMID:21789492

Enzyme classification: EC 1.5.3.23, glyphosate oxidoreductase
Cross-references: MetaCyc RXN-17950; KEGG R11486
Rhea entry RHEA:50744.
